Reaction: diphosphate (MNXM11) + CO2 (MNXM13) + 2-demethylmenaquinol-8 (MNXM558) = all-trans-octaprenyl diphosphate (MNXM1372305) + H(+) (MNXM1) + 1,4-dihydroxy-6-naphthoate (MNXM6586)
Mass and charge balanced.

The same reaction in each source database:
- MetaCyc: H+ + all-trans-octaprenyl diphosphate + 1,4-dihydroxy-6-naphthoate = demethylmenaquinol-8 + diphosphate + CO2
- Rhea: 1,4-dihydroxy-6-naphthoate + all-trans-octaprenyl diphosphate + H(+) = 2-demethylmenaquinol-8 + CO2 + diphosphate
- ModelSEED: Farnesylfarnesylgeraniol + 1,4-Dihydroxy-6-naphthoate = CO2 + PPi + 2-Demethylmenaquinol 8

Names: RXN-10623.c
EC numbers: 2.5.1; 2.5.1.-
Source identifiers: MetaCyc RXN-10623, Rhea 33091, ModelSEED rxn20985
MetaNetX MNXR116422
